Kinetic measurements of one enzymatic reaction
Enterococcus faecalis: NADH peroxidase (EC 1.11.1.1), npr (P37062). Source: Quinone reductase reaction catalyzed by Streptococcus faecalis NADH peroxidase (PMID 7756294).
  forward direction; rate law Michaelis-Menten; pH 7.5, 25 °C; kcat 0.38 ± 0.1 s^-1, kcat/Km(PQQ) 2100 ± 200 M^-1 s^-1, Km(PQQ) 0.00018 ± 7e-05 M

Reaction: NADH + H+ + PQQ <-> NAD+ + PQQH (SABIO-RK)